# Straboviridae terminal DNA protecting protein
KEGG ortholog K26768
Symbol: gp2

## Pathways
- Virion - Bacteriophages T4 and T7 (map03259)

## Functional classification
- KEGG Orthology (KO) > Brite Hierarchies > Viral protein families > Viral proteins
- Viral proteins > dsDNA viruses (phages) > Escherichia phage

## References
- Miller ES et al. Bacteriophage T4 genome. Microbiol Mol Biol Rev 67:86-156, table of contents (2003) doi:10.1128/mmbr.67.1.86-156.2003
- Wang GR et al. Bacteriophage T4 self-assembly: in vitro reconstitution of recombinant gp2 into infectious phage. J Bacteriol 182:672-9 (2000) doi:10.1128/JB.182.3.672-679.2000
